Caption: PCP signaling-regulated cell migration by endocytosis of adhesion plaques. Adhesion plaques serve as anchors to neighboring cells or substrates (1). Noncanonical Wnt signaling activates the internalization of the plaque components cadherin and protocadherin, predominantly in the rear of the cell (2). Cadherins are routed through the endocytic pathway from Rab5 early endosomes to Rab4/11 recycling endosomes (3). This allows for the assembly of new anchor points at the front of the cell. Cadherins are also routed for degradation to Rab7-positive endosomes and Lamp1 lysosomes (4). The differential rate between recycling and degradation determines the amount of Cadherin available for adhesion
Paper: The function of endocytosis in Wnt signaling. Lucy Brunt, et al. Cell Mol Life Sci. 2018;75(5):785-795. PMC5809524, Fig. 3
Pathway figure: Cell migration by endocytosis of adhesion plaques
